Reaction: citrate (MNXM1107752) [side 1] + oxalate (MNXM291) [side 2] = citrate (MNXM1107752) [side 2] + oxalate (MNXM291) [side 1]
Mass and charge balanced. Transport between compartments.
Compounds:
- citrate (MNXM1107752; chebi:16947), C6H5O7, charge -3, SMILES O=C([O-])CC(O)(CC(=O)[O-])C(=O)[O-]
- oxalate (MNXM291; chebi:30623), C2O4, charge -2, SMILES O=C([O-])C(=O)[O-]

The same reaction in each source database:
- BiGG: Citrate [cytosol] + Oxalate [mitochondrion] = Oxalate [cytosol] + Citrate [mitochondrion]
- VMH: Citrate [mitochondrion] + oxalate(2-) [cytosol] => Citrate [cytosol] + oxalate(2-) [mitochondrion]

Names: Mitochondrial Carrier (MC)
EC numbers: 2.A.29.7.2
Source identifiers: BiGG r2374, VMH r2374
MetaNetX MNXR106255
